Pathway: polypeptide chain elongation
Organism: Staphylococcus aureus (strain NCTC 8325 / PS 47)

Class: Protein biosynthesis

Member: Elongation factor P, gene efp (SAOUHSC_01625), UniProt Q2FY41
  Location: Cytoplasm
  Function: Involved in peptide bond synthesis. Stimulates efficient translation and peptide-bond synthesis on native or reconstituted 70S ribosomes in vitro. Probably functions indirectly by altering the affinity of the ribosome for aminoacyl-tRNA, thus increasing their reactivity as acceptors for peptidyl transferase.
  Evidence for the pathway: by sequence model
